Class: catalytic receptor

Ligands:
- Endogenous: Fms-related tyrosine kinase 3 ligand [FLT3LG] (non-selective; human)
- Approved drug: ceritinib (inhibitor, inhibition; pIC50 7.2; human; PMID 23742252)
- Approved drug: gilteritinib (inhibitor, inhibition; pIC50 9.5; human; PMID 27908881)
- Approved drug: midostaurin (inhibitor, inhibition; pKd 8.0; human; PMID 22037378)
- Approved drug: midostaurin (inhibitor, inhibition; pIC50 6.3; human; PMID 12124173)
- Approved drug: pacritinib (inhibitor, inhibition; pIC50 7.7; human; PMID 21604762)
- Approved drug: pexidartinib (inhibitor, inhibition; pIC50 6.8; human; PMID 26222558)
- Approved drug: quizartinib (inhibitor, inhibition; pIC50 8.4; human; PMID 19654408)
- Approved drug: quizartinib (inhibitor, inhibition; pKd 8.8-8.9; human; PMID 22037378, 19754199)
- Approved drug: sorafenib (inhibitor, inhibition; pIC50 7.5; human; PMID 21613405)
- Approved drug: sorafenib (inhibitor, inhibition; pIC50 7.2; human; PMID 15466206)
- Approved drug: sunitinib (inhibitor, inhibition; pIC50 8.2; human; PMID 20570526)
- AC710 (inhibitor, inhibition; pKd 9.3; human; PMID 24900421)
- AKN-028 (inhibitor, inhibition; pIC50 8.2; human; PMID 22864397)
- AST-487 (inhibitor, inhibition; pKd 9.1; human; PMID 22037378)
- AST-487 (inhibitor, inhibition; pKi 6.9; human; PMID 18820131)
- AST-487 (inhibitor, inhibition; pIC50 6.3; human; PMID 17638907)
- BAY-985 (inhibitor, inhibition; pIC50 6.9; human; PMID 31859507)
- BMS-690514 (inhibitor, inhibition; pIC50 7.0; human; PMID 20166197)
- ENMD-2076 (inhibitor, inhibition; pIC50 8.5; human; PMID 19320489)
- Flt-3 inhibitor (inhibitor, inhibition; pIC50 7.4; human; PMID 16580199)
- Flt-3 inhibitor II (inhibitor, inhibition; pIC50 7.5; human; PMID 16722630)
- Flt-3 inhibitor III (inhibitor, inhibition, selective; pIC50 7.3; human; PMID 16854049)
- Gö 6976 (inhibitor, inhibition; pIC50 9.1; human; PMID 24735609)
- GTP-14564 (inhibitor, inhibition; pIC50 6.5; human; PMID 12815052)
- JNJ-28312141 (inhibitor, inhibition; pIC50 7.5; human; PMID 19887542)
- KW-2449 (inhibitor, inhibition; pKd 7.8; human; PMID 22037378)
- KW-2449 (inhibitor, inhibition; pIC50 8.2; human; PMID 19541823)
- MELK-TI (inhibitor, inhibition; pIC50 7.7; human; PMID 25589925)
- MK-2461 (inhibitor, inhibition; pIC50 7.7; human; PMID 20145145)
- PF-562271 (inhibitor, inhibition; pIC50 7.0; human; PMID 18339875)
- RG-1530 (inhibitor, inhibition; pKd 8.0; human; PMID 20814247)
- RGB-286638 (inhibitor, inhibition; pIC50 9.0; human; PMID 23807770)
- SGI-1776 (inhibitor, inhibition; pIC50 7.4; human; PMID 22924342)
- TTT-3002 (inhibitor, inhibition; pIC50 9.1; human; PMID 24408321)
- UNC4203 (inhibitor, inhibition; pKi 7.8; human; PMID 30347155)
- UNC8969 (inhibitor, inhibition; pIC50 7.2; human; PMID 38556760)
- URMC-099 (inhibitor, inhibition; pIC50 8.4; human; PMID 24044867)
- belizatinib (inhibitor, inhibition; pKd 7.4; human; PMID 22734674)
- cediranib (inhibitor, inhibition; pIC50 6.0; human; PMID 15899831)
- clifutinib (inhibitor, inhibition; pIC50 7.8; human; PMID 40213868)
- compound 1 [Cruz-López et al., 2019] (inhibitor, inhibition; pIC50 4.3; human; PMID 31867559)
- compound 13ac [PMID: 33256400] (inhibitor, inhibition; pIC50 7.2; human; PMID 33256400)
- compound 14k [PMID: 21982499] (inhibitor, inhibition; pIC50 7.0; human; PMID 21982499)
- compound 25ap [PMID: 37796543] (inhibitor, inhibition; pIC50 8.0; human; PMID 37796543)
- compound 2c [PMID: 24900538] (inhibitor, inhibition; pIC50 8.7; human; PMID 24900538)
- compound 34f [PMID: 37535845] (inhibitor, inhibition; pIC50 8.4; human; PMID 37535845)
- compound 34f [PMID: 37535845] (inhibitor, inhibition; pIC50 9.0; human; PMID 37535845)
- compound 5e [PMID: 28580438] (inhibitor, inhibition, selective; pKd 8.4; human; PMID 28580438)
- compound 6li [Chan et al., 2022] (inhibitor, inhibition; pKd 8.6; human)
- compound 7d [PMID: 29672049] (inhibitor, inhibition; pIC50 7.9; human; PMID 29672049)
- compound 8h [PMID: 22765894] (inhibitor, inhibition; pIC50 9.1; human; PMID 22765894)
- compound 8i [PMID: 22765894] (inhibitor, inhibition; pIC50 9.1; human; PMID 21613405)
- crenolanib (inhibitor, inhibition; pKd 9.1; human; PMID 22745105)
- denfivontinib (inhibitor, inhibition, selective; pIC50 9.4; human; PMID 24532805)
- dorsomorphin (inhibitor, inhibition; pIC50 9.0; human; PMID 20932747)
- dovitinib (inhibitor, inhibition; pKd 9.2; human; PMID 22037378)
- dovitinib (inhibitor, inhibition; pIC50 8.5-9.0; human; PMID 19113866, 15598814)
- edicotinib (inhibitor, inhibition; pIC50 6.7; human; PMID 26233509)
- eupatorin (inhibitor, inhibition; pIC50 6.0; human; PMID 33393294)
- faldoritinib (inhibitor, irreversible inhibition; pIC50 10.0; human)
- faronoltinib (inhibitor, inhibition; pIC50 8.4; human; PMID 31670517)
- ilorasertib (inhibitor, inhibition; pIC50 9.0; human; PMID 22935731)
- lestaurtinib (inhibitor, inhibition; pKd 8.1; human; PMID 22037378)
- linifanib (inhibitor, inhibition; pKd 9.2; human; PMID 22037378)
- linifanib (inhibitor, inhibition, non-selective; pIC50 8.4; human; PMID 16648571)
- merestinib (inhibitor, inhibition; pIC50 7.5; human; PMID 23275061)
- mivavotinib (inhibitor, inhibition; pIC50 8.3; human; PMID 27839918)
- mobinitinib (inhibitor, inhibition; pKd 7.6; human; PMID 30953752)
- mobinitinib (inhibitor, inhibition; pKd 7.5; human; PMID 30953752)
- nefextinib (inhibitor, inhibition; pIC50 9.5; human)
- nefextinib (inhibitor, inhibition; pIC50 9.6; human)
- nefextinib (inhibitor, inhibition; pIC50 9.7; human)
- nuvisertib (inhibitor, inhibition; pIC50 6.6; human; PMID 24953177)
- onvansertib (inhibitor, inhibition; pIC50 6.3; human; PMID 21470862)
- ruserontinib (inhibitor, inhibition; pIC50 7.3; human; PMID 22402607)
- sitravatinib (inhibitor, inhibition, non-selective; pIC50 8.1; human; PMID 26675259)
- tafetinib (inhibitor, inhibition, non-selective; pIC50 7.7; human; PMID 21638122)
- tandutinib (inhibitor, inhibition; pKd 8.5; human; PMID 22037378)
- tandutinib (inhibitor, inhibition; pIC50 6.7; human; PMID 12124172)
- tuspetinib (inhibitor, inhibition, non-selective; pIC50 9.0; human)
- zotiraciclib (inhibitor, inhibition; pIC50 7.2-7.7; human; PMID 22148278, 21860433)
- LWY713 (binding; human; PROTAC; PMID 38007910)

Target: fms related receptor tyrosine kinase 3
Family: Type III RTKs: PDGFR, CSFR, Kit, FLT3 receptor family
Genes: human FLT3; mouse Flt3; rat Flt3